Class: enzyme

Members:
- ABL proto-oncogene 1, non-receptor tyrosine kinase: ABL1 (ABL proto-oncogene 1, non-receptor tyrosine kinase)
- ABL proto-oncogene 2, non-receptor tyrosine kinase: ABL2 (ABL proto-oncogene 2, non-receptor tyrosine kinase)

Target family: Abl family